L-methionine biosynthesis II

Source: MetaCyc pathway diagram

Processes:
1. L-homoserine + ATP => ADP + O-phospho-L-homoserine + H+
   catalysed by: Hsk [chloroplast]; ThrB (needs or is activated by K+, Mg2+) (inhibited by 2-aminobutanoate, cys, L-homoserine, 2-chloro-L-alanine, L-homocysteine, thr, lys); ThrB (needs or is activated by Mg2+) (inhibited by thr)
2. cys + O-phospho-L-homoserine => L-cystathionine + phosphate
   catalysed by: CGS1 (needs or is activated by PLP [chloroplast]) (inhibited by N-propargylglycine [chloroplast], met [chloroplast])
3. L-cystathionine => L-homocysteine + 2-aminoprop-2-enoate
   catalysed by: L-cystathione β-lyase / β L-selenocystathionase
4. 2-aminoprop-2-enoate => 2-iminopropanoate
5. 2-iminopropanoate + H2O => ammonium + pyruvate
   catalysed by: RidA
6. 5-methyltetrahydropteroyl tri-L-glutamate + L-homocysteine <=> tetrahydropteroyl tri-L-glutamate + met
   catalysed by: methionine synthase; MetE [extracellular region] (needs or is activated by Zn2+ [extracellular region]) (inhibited by tetrahydropteroyl-α-glutamylglutamate [extracellular region], pteroyl-γ-glutamyl-γ-glutamylglutamate [extracellular region], EDTA [extracellular region], 5-methyl-tetrahydropteroyl-α-glutamylglutamate [extracellular region]); MetE; homocysteine methyltransferase; MetE (inhibited by phosphate, EDTA)

Identifier: PWY-702
